KE5 : Decrease, AKT/eNOS activity leads to KE6 : Depletion, Nitric Oxide
Key event relationship 988, AOP-Wiki
Upstream event: KE5 : Decrease, AKT/eNOS activity
Downstream event: KE6 : Depletion, Nitric Oxide

Taxa (evidence): Homo sapiens (high), Bos taurus (high), Rattus norvegicus (high)
Life stages: All life stages (high)
Sex: Unspecific (high)

Part of:
- Peptide Oxidation Leading to Hypertension (AOP 149)

Description:
AKT can phosphorylate eNOS which leads to increased eNOS enzymatic activity and subsequent NO production (Dimmeler et al., 1999; Fulton et al., 1999). Inhibition of AKT attenuates eNOS phosphorylation and its activity, resulting in decreased NO bioavailability and endothelial dysfunction.

Biological plausibility:
Two studies demonstrated that AKT can directly phosphorylate eNOS at Ser1177/Ser1179, leading to increased eNOS enzymatic activity and subsequent NO production in COS cells (Dimmeler et al., 1999; Fulton et al., 1999). Expressing active AKT in bovine microvascular endothelial cells also induced NO release (Fulton et al., 1999). Inhibition of Akt or a mutation of eNOS at AKT-sensitive sites attenuated eNOS phosphorylation and its activity, resulting in decreased NO bioavailability and endothelial dysfunction (Dimmeler et al., 1999; Fulton et al., 1999; Uruno et al., 2005). Treatment of BAECs with SIN-1 resulted in a reduction in both eNOS activity and NO production (Das et al., 2014). Cigarette smoke extract (CSE) treatment inhibited AKT and eNOS and NO release in VEGF-stimulated HUVECs (Michaud et al., 2006), and methylglyoxal and high glucose reduced eNOS bradykinin-stimulated eNOS activity and NO production in HUVECs (Dhar et al., 2010). Overall, the biological plausibility for decreased AKT/eNOS activity leading to NO depletion is strong.

Empirical evidence:
Include consideration of temporal concordance here
Empirical support for this linkage is strong since various stressors (ischemia, peroxynitrite, SIN-1, insulin+orotic acidura, etc.) can cause a decrease in AKT or eNOS activity which then leads to increased eNOS uncoupling and decreased NO levels.
Treatment of HUVECs with 30 μM methylglyoxal (MG) and 25 mM high glucose (HG) concentrations for 24 hours caused a decrease in eNOS activity (control: 100%, MG: 55%, HG: 66%), while a shorter treatment for 3 hours caused a decrease in NO production (control: 20 μM, MG: 12 μM, HG: 16 μM) (Dhar et al., 2010).
Treatment of BAECs with SIN-1 for 2 hours decreased eNOS activity from 100% to 70% and NO production from 100% to 53% (Das et al., 2014).
In HUVECs, exposure to 5 μmol/L peroxynitrite for 5 minutes reduced AKT phosphorylation by 30% (Song et al., 2007) while exposure to 50 μmol/L peroxynitrite for 3 hours reduced NO production from 90% to 6.5% (Zou et al., 2002), demonstrating that AKT phosphorylation occurs before NO production at a lower dose.
Prolonged myocardial ischemia (>30 min) in isolated rat hearts caused decreased eNOS activity (58% reduction) and increased superoxide generation (from relative fluorescence unit of <0.01 to 0.3), suggesting a depletion in NO production (Dumitrescu et al., 2007).
Treatment of HUVECs with 50 μM insulin for 30 minutes increased phosphorylation of AKT (control: 1, insulin: 5.7) and eNOS (control: 1, insulin: 1.9) as well as NO production (control: 100%, insulin: 157%), but these effects were reversed by additional treatment with 100 μM orotic aciduria (OA) for one hour (Akt: 1.8; eNOS: 0.28; NO: 106%) (Choi et al., 2015). Similar results were observed with addition of uric acid to insulin-treated HUVECs (Choi et al., 2014).
Treatment with all-trans retinoic acid (ATRA) and retinoic acid receptor agonist Am580 at 1 μmol/L for 48 hours also increased AKT (control: 100%, ATRA: 304%, Am580: 212%) and eNOS (control: 100%, ATRA: 276%, Am580: 209%) phosphorylation and NO production (control: 100%, ATRA: 170%, Am580: 169%) in human endothelial cells (Uruno et al., 2005).

Uncertainties and inconsistencies:
In the context of this AOP, decreased activity of AKT is likely due to proteasomal degradation following exposure to a (oxidative) stressor (Abdehghany et al. 2017). However, decreased eNOS activity could be due to multiple causes, highlighted in this AOP. Firstly, if AKT expression levels are reduced, it follows that eNOS phosphorylation will be reduced. Secondly, similar to AKT, eNOS itself has been shown to be susceptible to proteasomal degradation (Abdehghany et al. 2017). Thirdly, depletion of BH4 and/or S-glutathionylation has been shown to uncouple eNOS, leading to reduced NO levels and increased superoxide levels. The relative contribution of each of these eNOS perturbation routes to NO depletion is currently unknown.

Quantitative understanding:
Is it known how much change in the first event is needed to impact the second? Are there known modulators of the response-response relationships? Are there models or extrapolation approaches that help describe those relationships?
In two studies (Song et al, 2007; Das et al., 2014), it appears that a minimum of 30% reduction in eNOS activity or AKT phosphorylation caused a change in NO production in as little as five minutes. Other studies showed that 50-60% reduction in AKT phosphorylation/eNOS activity will lead to decreased NO bioavailability (Dhar et al., 2010; Dumitrescu et al., 2007). The studies above demonstrated that there are several known modulators for these two key events including peroxynitrite, high glucose, methylglyoxal, insulin and ATRA.

Taxonomic applicability:
The relationship between decreased AKT/eNOS activity and NO depletion is supported by studies performed in humans, cows, and rats.

References:
AbdelGhany, T., Ismail, R., Elmahdy, M., Mansoor F, Zweier J, Lowe, F., and Zweier, JL. (2017). Cigarette Smoke Constituents Cause Endothelial Nitric Oxide Synthase Dysfunction and Uncoupling due to Depletion of Tetrahydrobiopterin with Degradation of GTP Cyclohydrolase. Nitric Oxide (Under review).
Choi, Y.-J., Yoon, Y., Lee, K.-Y., Hien, T.T., Kang, K.W., Kim, K.-C., Lee, J., Lee, M.-Y., Lee, S.M., Kang, D.-H., et al. (2014). Uric acid induces endothelial dysfunction by vascular insulin resistance associated with the impairment of nitric oxide synthesis. FASEB J. 28, 3197–3204.
Choi, Y.-J., Yoon, Y., Lee, K.-Y., Kang, Y.-P., Lim, D.K., Kwon, S.W., Kang, K.-W., Lee, S.-M., and Lee, B.-H. (2015). Orotic Acid Induces Hypertension Associated with Impaired Endothelial Nitric Oxide Synthesis. Toxicol. Sci. 144, 307–317.
Das, A., Gopalakrishnan, B., Druhan, L.J., Wang, T.-Y., De Pascali, F., Rockenbauer, A., Racoma, I., Varadharaj, S., Zweier, J.L., Cardounel, A.J., et al. (2014). Reversal of SIN-1-induced eNOS dysfunction by the spin trap, DMPO, in bovine aortic endothelial cells via eNOS phosphorylation. Br. J. Pharmacol. 171, 2321–2334.
Dhar, A., Dhar, I., Desai, K.M., and Wu, L. (2010). Methylglyoxal scavengers attenuate endothelial dysfunction induced by methylglyoxal and high concentrations of glucose. Br. J. Pharmacol. 161, 1843–1856.
Dimmeler, S., Fleming, I., Fisslthaler, B., Hermann, C., Busse, R., and Zeiher, A.M. (1999). Activation of nitric oxide synthase in endothelial cells by Akt-dependent phosphorylation. Nature 399, 601–605.
Dumitrescu, C., Biondi, R., Xia, Y., Cardounel, A.J., Druhan, L.J., Ambrosio, G., and Zweier, J.L. (2007). Myocardial ischemia results in tetrahydrobiopterin (BH4) oxidation with impaired endothelial function ameliorated by BH4. Proc. Natl. Acad. Sci. U. S. A. 104, 15081–15086.
Fulton, D., Gratton, J.P., McCabe, T.J., Fontana, J., Fujio, Y., Walsh, K., Franke, T.F., Papapetropoulos, A., and Sessa, W.C. (1999). Regulation of endothelium-derived nitric oxide production by the protein kinase Akt. Nature 399, 597–601.
Michaud, S.E., Dussault, S., Groleau, J., Haddad, P., and Rivard, A. (2006). Cigarette smoke exposure impairs VEGF-induced endothelial cell migration: role of NO and reactive oxygen species. J. Mol. Cell. Cardiol. 41, 275–284.
Song, P., Wu, Y., Xu, J., Xie, Z., Dong, Y., Zhang, M., and Zou, M.-H. (2007). Reactive nitrogen species induced by hyperglycemia suppresses Akt signaling and triggers apoptosis by upregulating phosphatase PTEN (phosphatase and tensin homologue deleted on chromosome 10) in an LKB1-dependent manner. Circulation 116, 1585–1595.
Song, P., Xie, Z., Wu, Y., Xu, J., Dong, Y., and Zou, M.-H. (2008). Protein kinase Czeta-dependent LKB1 serine 428 phosphorylation increases LKB1 nucleus export and apoptosis in endothelial cells. J. Biol. Chem. 283, 12446–12455.
Uruno, A., Sugawara, A., Kanatsuka, H., Kagechika, H., Saito, A., Sato, K., Kudo, M., Takeuchi, K., and Ito, S. (2005). Upregulation of nitric oxide production in vascular endothelial cells by all-trans retinoic acid through the phosphoinositide 3-kinase/Akt pathway. Circulation 112, 727–736.
Zou, M.-H., Hou, X.-Y., Shi, C.-M., Nagata, D., Walsh, K., and Cohen, R.A. (2002). Modulation by peroxynitrite of Akt- and AMP-activated kinase-dependent Ser1179 phosphorylation of endothelial nitric oxide synthase. J. Biol. Chem. 277, 32552–32557.